Organism: Homo sapiens

Regulation collected from pathway and interaction resources:
- ATM (Serine-protein kinase ATM) acts on [this gene product] [SPIKE; PMID 17525332]
- FOXP3 (Forkhead box protein P3) regulates transcription of [this gene product] [HTRIdb; PMID 20554955]
- Binding partners, no direction known: PHYHIP [HPRD, SPIKE; PMID 16169070, 17145710]

Intercellular roles and location: intracellular

Target: METTL18
Identifier: O95568
Protein name: Histidine protein methyltransferase 1 homolog